A glycan

Properties
Mass: 342.3
Composition: (Fru)1 (Glc)1

Name of this glycan: Isomaltulose
KEGG glycan G02169
Also called: Palatinose; (Fru)1 (Glc)1

Cross-references
CCSD
:
23543
32486
34656
GlyTouCan:
G92851NC
JCGGDB:
JCGG-STR025005
